Pathway: glycine biosynthesis
Organism: Bacillus cereus (strain ATCC 14579 / DSM 31 / CCUG 7414 / JCM 2152 / NBRC 15305 / NCIMB 9373 / NCTC 2599 / NRRL B-3711)

Class: Amino-acid biosynthesis

Sub-pathway: glycine from L-serine
Step 1 of 1: Serine hydroxymethyltransferase, gene glyA (BC_5316), UniProt Q814V2, EC 2.1.2.1
  (6R)-5,10-methylene-5,6,7,8-tetrahydrofolate + glycine + H2O = (6S)-5,6,7,8-tetrahydrofolate + L-serine [RHEA:15481]
  Cofactors: pyridoxal 5'-phosphate
  Location: Cytoplasm
  Function: Catalyzes the reversible interconversion of serine and glycine with tetrahydrofolate (THF) serving as the one-carbon carrier. This reaction serves as the major source of one-carbon groups required for the biosynthesis of purines, thymidylate, methionine, and other important biomolecules. Also exhibits THF-independent aldolase activity toward beta-hydroxyamino acids, producing glycine and aldehydes, via a retro-aldol mechanism.
  Evidence for the pathway: by sequence model
